Pathway: geranyl diphosphate biosynthesis
Organism: Parthenium argentatum (Guayule rubber plant)

Class: Isoprenoid biosynthesis

Sub-pathway: geranyl diphosphate from dimethylallyl diphosphate and isopentenyl diphosphate
Step 1 of 1: Farnesyl pyrophosphate synthase 1, gene FPS1, UniProt O24241, EC 2.5.1.10, 2.5.1.1
  isopentenyl diphosphate + dimethylallyl diphosphate = (2E)-geranyl diphosphate + diphosphate [RHEA:22408]
  isopentenyl diphosphate + (2E)-geranyl diphosphate = (2E,6E)-farnesyl diphosphate + diphosphate [RHEA:19361]
  Cofactors: Mg(2+)
  Location: Cytoplasm
  Function: Catalyzes the sequential condensation of isopentenyl pyrophosphate with the allylic pyrophosphates, dimethylallyl pyrophosphate, and then with the resultant geranylpyrophosphate to the ultimate product farnesyl pyrophosphate.
Step 1 of 1: Farnesyl pyrophosphate synthase 2, gene FPS2, UniProt O24242, EC 2.5.1.10, 2.5.1.1
  isopentenyl diphosphate + dimethylallyl diphosphate = (2E)-geranyl diphosphate + diphosphate [RHEA:22408]
  isopentenyl diphosphate + (2E)-geranyl diphosphate = (2E,6E)-farnesyl diphosphate + diphosphate [RHEA:19361]
  Cofactors: Mg(2+)
  Location: Cytoplasm
  Function: Catalyzes the sequential condensation of isopentenyl pyrophosphate with the allylic pyrophosphates, dimethylallyl pyrophosphate, and then with the resultant geranylpyrophosphate to the ultimate product farnesyl pyrophosphate.
